Pathway: dUMP biosynthesis
Organism: Human cytomegalovirus (strain Merlin) (HHV-5) (Human herpesvirus 5)

Class: Pyrimidine metabolism

Sub-pathway: dUMP from dCTP (dUTP route)
Step 2 of 2: Deoxyuridine 5'-triphosphate nucleotidohydrolase, gene DUT (UL72), UniProt Q6SW70, EC 3.6.1.23
  dUTP + H2O = dUMP + diphosphate + H(+) [RHEA:10248]
  Cofactors: Mg(2+)
